Curated chemical-gene interactions, Comparative Toxicogenomics Database
Organism: Homo sapiens

The compound results in decreased expression of protein:
- MKI67, PGR (PMID 16002280)

The compound results in decreased activity of protein:
- CYP19A1 (PMID 15837728)

The compound results in increased mutagenesis of gene:
- CYP19A1 (PMID 28112739)

Interactions in context:
- the compound binds to and results in decreased activity of CYP19A1 protein (PMID 16039845)
- CYP19A1 mutant form results in decreased susceptibility to the compound (PMID 28112739)

Compound: Aromatase Inhibitors (MeSH D047072)
